MNXR154598: Apolipoprotein N acyltransferase phosphatidylglycerol periplasm

Reaction: Lipoprotein acylated C181 (MNXM1093312) + 2-Acyl-sn-glycero-3-phosphoglycerol (n-C18:1) (MNXM3455) = Phosphatidylglycerol (dioctadec-11-enoyl, n-C18:1) (MNXM731815) + apolipoprotein
Not balanced or not checked.
Compounds:
- Lipoprotein acylated C181 (MNXM1093312; biggM:lpp181)
- 2-Acyl-sn-glycero-3-phosphoglycerol (n-C18:1) (MNXM3455; biggM:2agpg181), C24H46O9P, charge -1, SMILES CCCCCCC=CCCCCCCCCCC(=O)OCC(O)COP(=O)([O-])OCC(O)CO
- Phosphatidylglycerol (dioctadec-11-enoyl, n-C18:1) (MNXM731815; biggM:pg181), C42H78O10P, charge -1, SMILES CCCCCCC=CCCCCCCCCCC(=O)OCC(COP(=O)([O-])OCC(O)CO)OC(=O)CCCCCCCCCC=CCCCCCC
- apolipoprotein (named as in the source reaction)

The same reaction in each source database:
- BiGG ALPATG181pp (Apolipoprotein N acyltransferase phosphatidylglycerol periplasm): 2-Acyl-sn-glycero-3-phosphoglycerol (n-C18:1) + Lipoprotein acylated  C181 = Applipoprotein + Phosphatidylglycerol (dioctadec-11-enoyl, n-C18:1)
